CCAR1 (cell division cycle and apoptosis regulator 1)
Signalling relations curated in SPIKE. Organism: Homo sapiens.

- Member of: Spliceosomal E Complex (complex); Spliceosomal active C complex with lariat containi (complex)
- Upstream: ATR regulates (effect not stated) CCAR1 by phosphorylation. QIN [Mu 2007, PMID 17478428]
- Upstream: ATM regulates (effect not stated) CCAR1 by phosphorylation. Shelly [Matsuoka 2007, PMID 17525332]
- Interacts with: TRIM63 [PMID 18157088]; TRIM55 [PMID 18157088]; SMURF2 (Y2H) [PMID 18157088]; SF3A2 [PMID 17332742]; MED10 (Y2H) [PMID 17145710]; IKBKG (Y2H) [PMID 14743216, 17145710]